Compound: Cysteamine
KEGG compound C01678
Also called: 2-Aminoethanethiol; beta-Aminoethanethiol; beta-Mercaptoethylamine; Mercaptamine; Thioethanolamine

## Properties
- Formula: C2H7NS
- Exact mass: 77.0299
- Mol weight: 77.15

## Reactions
- Cysteamine + Oxygen <=> Hypotaurine (R02467, EC 1.13.11.19)
- Pantetheine + H2O <=> Pantothenate + Cysteamine (R02973, EC 3.5.1.92)
- Acetyl-CoA + Cysteamine <=> CoA + S-Acetylthioethanolamine (R03668, EC 2.3.1.11)

## Pathways
- Taurine and hypotaurine metabolism (map00430)
- Metabolic pathways (map01100)

## Classification
- Compounds with biological roles > Peptides > Amines > Biogenic amines

## Comment
- Same as: D03634

## Cross-references
- CAS: 60-23-1
- PubChem: 4821
- ChEBI: 17141
- PDB-CCD: DHL[PDBj]
- J-GLOBAL: J62.801H
